C1x-C1y:*-C1z:C2y+N1y-C2y+N1y; C1z-C1z:C8y+*-*+C1y:C1x+C7a+C8y-C1x+C7a+C8y
KEGG reaction class RC01481 (atom-type changes at the reaction centre, the different atoms and the matched atoms)

[Substrate-product pairs]
  Catharanthine / 3',4'-Anhydrovinblastine

[Reactions]
  Vindoline + Catharanthine <=> 3',4'-Anhydrovinblastine (R05858)
